Automatic matches of the figure's words to Homo sapiens gene names (unchecked): EPO, EPOR, JAK2, SOCS3

Caption: Mathematical model of dual negative feedback regulation of JAK2-STAT5 signaling. The model is represented as process diagram and reactions are modulated by enzyme catalysis (circle-headed lines) or inhibition (bar-headed lines). Dashed-dotted lines indicate delayed reactions used for RNA transcription. Prefix ‘p' represents phosphorylated species and ‘n' represents nuclear species. Binding of the ligand Epo to its cognate receptor results in phosphorylation of JAK2, which becomes activated. In a second step, EpoR is phosphorylated in the complex EpoRpJAK2. The pEpoRpJAK2 complex was modeled by considering different subclasses of phosphorylated tyrosines at the receptor (see ). STAT5 is recruited by pEpoR and phosphorylated by pJAK2, dimerizes and translocates to the nucleus. As target genes of STAT5, the negative feedback proteins CIS and SOCS3 are expressed, which inhibit the pathway. For an extended model description, see .
Paper: Division of labor by dual feedback regulators controls JAK2/STAT5 signaling over broad ligand range. Julie Bachmann, et al. Mol Syst Biol. 2011;7:516-516. PMC3159971, F2
Pathway figure: Mathematical model of dual negative feedback regulation of JAK2-STAT5 signaling
